RHEA:61500: anthocyanidin 3-O-glucosyltransferase

Enzyme classification: EC 2.4.1.115, anthocyanidin 3-O-glucosyltransferase
Equation: delphinidin + UDP-alpha-D-glucose = delphinidin 3-O-beta-D-glucoside + UDP
Participants:
- delphinidin [delphinidin(1−)]: CHEBI:144775; formula C15H9O7, charge -1; SMILES [O-]c1cc2c([O-])cc(O)cc2[o+]c1-c1cc(O)c(O)c(O)c1
- UDP-alpha-D-glucose [UDP-α-D-glucose(2−)]: CHEBI:58885; formula C15H22N2O17P2, charge -2; SMILES O=c1ccn([C@@H]2O[C@H](COP(=O)([O-])OP(=O)([O-])O[C@H]3O[C@H](CO)[C@@H](O)[C@H](O)[C@H]3O)[C@@H](O)[C@H]2O)c(=O)[nH]1
- delphinidin 3-O-beta-D-glucoside [delphinidin 3-O-β-D-glucoside betaine]: CHEBI:144776; formula C21H20O12, charge 0; SMILES [O-]c1cc(O)cc2[o+]c(-c3cc(O)c(O)c(O)c3)c(O[C@@H]3O[C@H](CO)[C@@H](O)[C@H](O)[C@H]3O)cc12
- UDP [UDP(3−)]: CHEBI:58223; formula C9H11N2O12P2, charge -3; SMILES O=c1ccn([C@@H]2O[C@H](COP(=O)([O-])OP(=O)([O-])[O-])[C@@H](O)[C@H]2O)c(=O)[nH]1
Reaction SMILES (left to right): [O-]C1=CC2=C([O-])/C=C(O)\C=C\2[O+]=C1C1=CC(O)=C(O)C(O)=C1.O=C1C=CN([C@@H]2O[C@H](COP(=O)([O-])OP(=O)([O-])O[C@H]3O[C@H](CO)[C@@H](O)[C@H](O)[C@H]3O)[C@@H](O)[C@H]2O)C(=O)N1>>[O-]C1=C2\C=C(O[C@@H]3O[C@H](CO)[C@@H](O)[C@H](O)[C@H]3O)C(C3=CC(O)=C(O)C(O)=C3)=[O+]\C2=C/C(O)=C\1.O=C1C=CN([C@@H]2O[C@H](COP(=O)([O-])OP(=O)([O-])[O-])[C@@H](O)[C@H]2O)C(=O)N1
Status: approved, chemically balanced.
Gene Ontology function: GO:0047213 anthocyanidin 3-O-glucosyltransferase activity
Cross-references: MetaCyc RXN-7815; KEGG R06536
Specific form of: an anthocyanidin + UDP-alpha-D-glucose + H(+) = an anthocyanidin 3-O-beta-D-glucoside + UDP (RHEA:20093)

Enzymes curated in Swiss-Prot (5 proteins, 4 organisms):
- Fragaria ananassa (Strawberry) (Fragaria chiloensis x Fragaria virginiana): GT1, Anthocyanidin 3-O-glucosyltransferase 1 (Q66PF5; physiological direction left-to-right; experimental; PMID:18258692)
- Gentiana triflora (Clustered gentian): Anthocyanidin 3-O-glucosyltransferase (Q96493; physiological direction left-to-right; experimental; PMID:8819318)
- Rhododendron delavayi (Rhododendron) (Rhododendron arboreum subsp. delavayi): 3GT1, Anthocyanidin 3-O-galactosyltransferase 3GT1 (P0DO58; physiological direction left-to-right; experimental; PMID:35651780); 3GT6, Anthocyanidin 3-O-galactosyltransferase 3GT6 (P0DO59; physiological direction left-to-right; experimental; PMID:35651780)
- Vitis vinifera (Grape): UFGT, Anthocyanidin 3-O-glucosyltransferase UFGT (P51094; physiological direction left-to-right; experimental; PMID:9535914)

Literature: PMID:35651780, PMID:751640, PMID:9535914
